A biochemical reaction

Equation:
(S)-Coclaurine + (R)-N-Methylcoclaurine + [Reduced NADPH---hemoprotein reductase] + Oxygen <=> 2'-Norberbamunine + [Oxidized NADPH---hemoprotein reductase] + 2 H2O

Compounds:
H2O (C00001, H2O)
Oxygen (C00007, O2)
[Reduced NADPH---hemoprotein reductase] (C03024)
[Oxidized NADPH---hemoprotein reductase] (C03161)
(R)-N-Methylcoclaurine (C05243, C18H21NO3)
(S)-Coclaurine (C06161, C17H19NO3)
2'-Norberbamunine (C06512, C35H38N2O6)

Substrate-product pairs:
(S)-Coclaurine / 2'-Norberbamunine (RC00878)
(R)-N-Methylcoclaurine / 2'-Norberbamunine (RC01199)

Pathways:
Isoquinoline alkaloid biosynthesis (map00950)

This reaction is (S)-coclaurine,[reduced NADPH---hemoprotein reductase]:oxygen oxidoreductase (C-O phenol-coupling).
KEGG reaction R05210

Enzymes:
1.14.21.4 Transferred to (EC 1.14.19.66)

Orthologs:
berbamunine synthase (CYP80A1, K13387)
